Compound: Reactive Blue 5
KEGG compound C19693

Reactions:
Reactive Blue 5 + 2 Hydrogen peroxide <=> Phthalate + 2,2'-Disulfonyl azobenzene + 3-[(4-Amino-6-chloro-1,3,5-triazin-2-yl)amino]benzenesulfonate + 2 H2O (R10915, EC 1.11.1.19)
